Active Ingredients and Potential Mechanisms of the Gan Jiang-Huang Qin-Huang Lian-Ren Shen Decoction against Ulcerative Colitis: A Network Pharmacology and Molecular Docking-Based Study
Active Ingredients and Potential Mechanisms of the Gan Jiang-Huang Qin-Huang Lian-Ren Shen Decoction against Ulcerative Colitis: A Network Pharmacology and Molecular Docking-Based Study. Ce Zhou, et al. Evid Based Complement Alternat Med. 2021;2021:1925718. PMC8445727, F8

EGFR signaling pathway of GJHQHLRSD against UC.

Automatic matches of the figure's words to Homo sapiens gene names (unchecked): EGF, HGF, GAS6, VILL, AXL, BAD, BAX
